PdxW2 regulon
Pseudomonas mendocina ymp, RegPrecise 3

Biological process: Pyridoxine biosynthesis
Effector: Pyridoxal-5-phosphate
Regulator family: GntR/MocR
Regulator locus tag: Pmen_0130
Regulog: PdxW2 - Pseudomonadaceae
Regulator type: Transcription factor
Size: 3 genes in 1 operons
Method: comparative genomics reconstruction; positions are relative to the first gene's start codon

Regulated operons:
- pdxO2-COG456 (RimI), PF00583-COG1670 (RimL), PF00583. Site: ATTGGCTCT-(15)-AATGGATCT-(5)-CAGGCCAAT at -88 (score 13.2). Genes: pdxO2 (Pmen_0131): Pyridoxamine 5'-phosphate oxidase-related, FMN-binding; COG456 (RimI), PF00583 (Pmen_0132): GCN5-related N-acetyltransferase (GNAT) domain; COG1670 (RimL), PF00583 (Pmen_0133): GCN5-related N-acetyltransferase (GNAT) domain.
